microRNA: hsa-miR-6782-5p
Species: Mus musculus
Database: miRTarBase
Content: experimentally tested microRNA to target interactions; genes are those of the organism named

Weak evidence from HITS-CLIP聽, PMID 24038734 (1):
- Tgfbr3 (transforming growth factor, beta receptor III)
